Reaction: selenophosphate + 3 H(+) + Ser-tRNA(Sec) polyanion = L-Selenocysteinyl-tRNA(Sec) + phosphate
Mass and charge balanced.
Compounds:
- selenophosphate (MNXM1339; chebi:16144), O3PSe, charge -3, SMILES [O-]P([O-])([O-])=[Se]
- H(+) (MNXM1; mnx:PROTON), H, charge 1, SMILES [H+]
- Ser-tRNA(Sec) polyanion (MNXM90476; chebi:74589), C18H28NO18P2*3, charge -2, SMILES [*][C@@H]1O[C@H](COP(=O)([O-])O[C@H]2[C@@H](O)[C@H]([*])O[C@@H]2COP(=O)([O-])O[C@H]2[C@@H](O)[C@H]([*])O[C@@H]2CO)[C@@H](OC(=O)[C@@H](N)CO)[C@H]1O
- L-Selenocysteinyl-tRNA(Sec) (MNXM741408; keggC:C06482), C18H30NO17P2Se*3, charge 0, SMILES [*][C@@H]1O[C@H](COP(=O)(O)O[C@H]2[C@@H](O)[C@H]([*])O[C@@H]2COP(=O)(O)O[C@H]2[C@@H](O)[C@H]([*])O[C@@H]2CO)[C@@H](OC(=O)[C@@H](N)C[SeH])[C@H]1O
- phosphate (MNXM9; chebi:43474), HO4P, charge -2, SMILES [H]OP(=O)([O-])[O-]

The same reaction in each source database:
- KEGG: L-Seryl-tRNA(Sec) + Selenophosphoric acid <=> L-Selenocysteinyl-tRNA(Sec) + Orthophosphate

Names: selenophosphate:L-seryl-tRNASec selenium transferase; L-seryl-tRNA(Sec) selenium transferase
EC numbers: 2.9.1.1 (L-seryl-tRNA(Sec) selenium transferase)
Source identifiers: KEGG R08219
MetaNetX MNXR146398
